Pathway figure: Role of the inflammasome in chronic obstructive pulmonary disease (COPD)
Paper: Role of the inflammasome in chronic obstructive pulmonary disease (COPD). Chiara Colarusso, et al. Oncotarget. 2017 Oct 10;8(47):81813-81824. PMC5669850, Figure 1
Text mining of the figure suggests these Homo sapiens genes: TLR5, TLR2, TIRAP, TLR3, RIF1, TLR9, TRAF6, NOD1, NOD2

Caption: TLRs and some NLRs, in particular, NOD1 and NOD2, activate nuclear factor (NF)-kB by recognizing PAMPs and DAMPs. TLRs are transmembrane receptors, except for TLR-3/7/8/9, with a leucine-rich repeats ((LRRs) motif), a Toll/IL-1 receptor (TIR) interaction domain required for forming multimers with TIR-containing adaptor molecules, namely myeloid differentiation primary response protein (MyD)88, MyD88 adaptor-like also known as TIR domain-containing adaptor protein, TIRAP), TIR domain-containing adaptor inducing IFN-b (TRIF). Upon stimulation, TLRs activate MyD88-dependent pathway: MyD88 recruits members of the IRAK family and TRAF6 for the activation of the TAK1/TAB complex, with the resultant IKK complex activation that triggers NF-kB and its translocation to the nucleus. However TLR-4, as TLR-3, active TRIF-dependent pathway which lead to NF-Kb activation with the recruitment of receptor-interacting protein-1 (RIP-1). Among NLRs there are NOD-1 and NOD-2 which present in the N-terminal portion Pyrin domain (PYD) or caspase-recruitment domain (CARD), a central NACTH domain and in the C-terminal portion a series of leucine-rich repeats (LRR). Though CARD-CARD interactions NOD-1 and NOD-2 recruit RIP-2 kinase that lead to TAK-1/TAB complex and then NF-kB activation.
